Class: enzyme

Members:
1. carnitine palmitoyltransferase 1A: CPT1A (carnitine palmitoyltransferase 1A)
2. carnitine palmitoyltransferase 1B: CPT1B (carnitine palmitoyltransferase 1B)
3. carnitine palmitoyltransferase 1C: CPT1C (carnitine palmitoyltransferase 1C)
4. carnitine palmitoyltransferase 2: CPT2 (carnitine palmitoyltransferase 2)

Target family: Carnitine palmitoyltransferases